Aarsd1 (MGI:MGI:1916934)
GO-CAM causal activity model. Organism: Mus musculus.

Annotated activities:
- Aarsd1 has Ser-tRNA(Ala) deacylase activity [direct assay: PMID 21285375]
- Aarsd1 acts causally upstream of or within regulation of translational fidelity [direct assay: PMID 21285375]